Endosulfan
Xenopus laevis, Comparative Toxicogenomics Database, MeSH D004726

Endosulfan results in increased expression of mRNA:
- ERCC8, GADD45A, MLH1, RAD23B (PMID 25569846)

Interactions in context:
- Endosulfan inhibits the reaction [[6-fluorotestosterone co-treated with Norgestrel] binds to and results in increased activity of AR.L protein] (PMID 33049310)
- Endosulfan binds to and results in increased activity of ESR1.L protein (PMID 33049310)
- Endosulfan binds to and results in increased activity of ESR2.L protein (PMID 33049310)
